Pathway figure: Comparison of phosphitylation/oxidation protocols
Paper: Synthesis of Substrates and Biochemical Probes for Study of the Peptidoglycan Biosynthetic Pathway. Radha S. Narayan, et al. European J Org Chem. ;2007(9):1399-1414. PMC2597805, F5
